N(7)-methylguanine-tRNA biosynthesis in Aromatoleum aromaticum (strain DSM 19018 / LMG 30748 / EbN1) (Azoarcus sp. (strain EbN1))

Class: tRNA modification

Member: tRNA (guanine-N(7)-)-methyltransferase, gene trmB (AZOSEA12950), UniProt Q8G9C6, EC 2.1.1.33
  guanosine(46) in tRNA + S-adenosyl-L-methionine = N(7)-methylguanosine(46) in tRNA + S-adenosyl-L-homocysteine [RHEA:42708]
  Evidence for the pathway: by sequence model
